# Ttn (titin)

Organism: Mus musculus
Source: PhosphoSitePlus kinase-substrate dataset
Notation: residue and position, then seven residues on each side, with modifiable residues in lower case

Substrates (1):
- Tcap (titin-cap): S157 GPLRRtLsRsMsQEA in Telethonin (in vitro, human kinase)
